cyanide degradation (MetaCyc pathway; reactions matched in BKMS-react)

- cysteine synthase (EC 2.5.1.47) [Saccharomyces cerevisiae S288C MET17, MCY1, HSU1; Escherichia coli K-12 cysK, cysM; Arabidopsis thaliana DES1, CYSC1, CYSD1, CYSD2, OASA1, OASC, OASB; Bacillus subtilis subsp. subtilis str. 168 cysK, ytkP]; L-3-cyanoalanine synthase (EC 4.4.1.9) [Arabidopsis thaliana CYSC1, CYSD1, CYSD2]; thiosulfate sulfurtransferase (EC 2.8.1.1) [Homo sapiens TST; Mus musculus Tst; Saccharomyces cerevisiae S288C RDL2; Escherichia coli K-12 glpE, pspE, ygaP, ynjE; Arabidopsis thaliana STR16, STR18, STR1, STR2]: L-cysteine + hydrogen cyanide = L-3-cyanoalanine + hydrogen sulfide
   note: natural substrates
   ids: KEGG R02846,R03524; MetaCyc L-3-CYANOALANINE-SYNTHASE-RXN; SABIO-RK 3312,8566; BRENDA BR3447
Gene names in square brackets are Swiss-Prot proteins with that EC number.